1-hydroxyalantolactone
Homo sapiens, Comparative Toxicogenomics Database, MeSH C000599362

1-hydroxyalantolactone results in decreased activity of protein:
- BIRC2 (PMID 25200604)

Interactions in context:
- 1-hydroxyalantolactone inhibits the reaction [TGFB1 protein results in increased expression of ACTA2 mRNA] (PMID 34758440)
- 1-hydroxyalantolactone inhibits the reaction [TGFB1 protein results in increased expression of ACTA2 protein] (PMID 34758440)
- Anisomycin inhibits the reaction [1-hydroxyalantolactone inhibits the reaction [TGFB1 protein results in increased expression of ACTA2 protein]] (PMID 34758440)
- 1-hydroxyalantolactone inhibits the reaction [TNF protein results in increased expression of CCL2 mRNA] (PMID 25200604)
- 1-hydroxyalantolactone inhibits the reaction [TGFB1 protein results in increased expression of CDH1 mRNA] (PMID 34758440)
- 1-hydroxyalantolactone inhibits the reaction [TGFB1 protein results in increased expression of COL1A1 mRNA] (PMID 34758440)
- 1-hydroxyalantolactone inhibits the reaction [TGFB1 protein results in increased expression of COL1A1 protein] (PMID 34758440)
- Anisomycin inhibits the reaction [1-hydroxyalantolactone inhibits the reaction [TGFB1 protein results in increased expression of COL1A1 protein]] (PMID 34758440)
- 1-hydroxyalantolactone inhibits the reaction [TGFB1 protein results in decreased phosphorylation of FOXO1 protein] (PMID 34758440)
- 1-hydroxyalantolactone inhibits the reaction [TGFB1 protein results in increased expression of FOXO1 protein] (PMID 34758440)
- Anisomycin inhibits the reaction [1-hydroxyalantolactone inhibits the reaction [TGFB1 protein results in decreased phosphorylation of FOXO1 protein]] (PMID 34758440)
- Anisomycin inhibits the reaction [1-hydroxyalantolactone inhibits the reaction [TGFB1 protein results in increased expression of FOXO1 protein]] (PMID 34758440)
- 1-hydroxyalantolactone inhibits the reaction [TNF protein results in increased expression of ICAM1 mRNA] (PMID 25200604)
- 1-hydroxyalantolactone inhibits the reaction [TNF protein results in increased phosphorylation of IKBKB protein] (PMID 25200604)
- 1-hydroxyalantolactone inhibits the reaction [TNF protein results in increased ubiquitination of IKBKG protein] (PMID 25200604)
- 1-hydroxyalantolactone inhibits the reaction [TNF protein results in increased expression of IL1B mRNA] (PMID 26017682)
- 1-hydroxyalantolactone inhibits the reaction [TNF protein results in increased expression of IL6 mRNA] (PMID 26017682)
- 1-hydroxyalantolactone inhibits the reaction [TGFB1 protein results in increased phosphorylation of MAPK8 protein] (PMID 34758440)
- Anisomycin inhibits the reaction [1-hydroxyalantolactone inhibits the reaction [TGFB1 protein results in increased phosphorylation of MAPK8 protein]] (PMID 34758440)
- 1-hydroxyalantolactone inhibits the reaction [TNF protein results in increased phosphorylation of and results in increased degradation of NFKBIA protein] (PMID 25200604, 26017682)
- 1-hydroxyalantolactone inhibits the reaction [TGFB1 protein results in increased phosphorylation of RELA protein] (PMID 34758440)
- Anisomycin inhibits the reaction [1-hydroxyalantolactone inhibits the reaction [TGFB1 protein results in increased phosphorylation of RELA protein]] (PMID 34758440)
- 1-hydroxyalantolactone inhibits the reaction [TNF protein results in increased ubiquitination of RIPK1 protein] (PMID 25200604)
- 1-hydroxyalantolactone inhibits the reaction [TGFB1 protein results in increased expression of SMAD3 mRNA] (PMID 34758440)
- 1-hydroxyalantolactone inhibits the reaction [TGFB1 protein results in increased expression of TGFB1 mRNA] (PMID 34758440, 34758440)
- 1-hydroxyalantolactone inhibits the reaction [TGFB1 protein results in increased expression of TNF mRNA] (PMID 34758440)
- 1-hydroxyalantolactone inhibits the reaction [TNF protein results in increased expression of TNF mRNA] (PMID 26017682, 26017682)
- 1-hydroxyalantolactone inhibits the reaction [TNF protein results in increased expression of VCAM1 mRNA] (PMID 25200604)
- 1-hydroxyalantolactone binds to and results in decreased activity of UBE2D3 protein (PMID 25200604)

Effects on cell and tissue processes:
- 1-hydroxyalantolactone inhibits the reaction [TGFB1 protein results in increased fibroblast activation], in Lung, Fibroblasts, Cell Line (PMID 34758440)
- 1-hydroxyalantolactone results in increased positive regulation of apoptotic process, in Lung, Fibroblasts, Cell Line (PMID 34758440)
- 1-hydroxyalantolactone inhibits the reaction [TGFB1 protein results in increased positive regulation of fibroblast proliferation], in Lung, Fibroblasts, Cell Line (PMID 34758440)
- 1-hydroxyalantolactone inhibits the reaction [UBE2D3 protein results in increased protein polyubiquitination], in HEK293 Cells (PMID 25200604)
- 1-hydroxyalantolactone results in decreased protein polyubiquitination, in HEK293 Cells (PMID 25200604)
- 1-hydroxyalantolactone inhibits the reaction [[TGFB1 protein results in increased reactive oxygen species metabolic process] which results in increased abundance of Reactive Oxygen Species], in Lung, Fibroblasts, Cell Line (PMID 34758440)
